IMP biosynthesis via de novo pathway in Halobacterium salinarum (strain ATCC 29341 / DSM 671 / R1)

Class: Purine metabolism

Sub-pathway: 5-amino-1-(5-phospho-D-ribosyl)imidazole from N(2)-formyl-N(1)-(5-phospho-D-ribosyl)glycinamide
Step 1 of 2: Phosphoribosylformylglycinamidine synthase subunit PurL, gene purL (OE_2274R), UniProt B0R4B5, EC 6.3.5.3
  N(2)-formyl-N(1)-(5-phospho-beta-D-ribosyl)glycinamide + L-glutamine + ATP + H2O = 2-formamido-N(1)-(5-O-phospho-beta-D-ribosyl)acetamidine + L-glutamate + ADP + phosphate + H(+) [RHEA:17129]
  Location: Cytoplasm
  Function: Part of the phosphoribosylformylglycinamidine synthase complex involved in the purines biosynthetic pathway. Catalyzes the ATP-dependent conversion of formylglycinamide ribonucleotide (FGAR) and glutamine to yield formylglycinamidine ribonucleotide (FGAM) and glutamate. The FGAM synthase complex is composed of three subunits. PurQ produces an ammonia molecule by converting glutamine to glutamate. PurL transfers the ammonia molecule to FGAR to form FGAM in an ATP-dependent manner. PurS interacts with PurQ and PurL and is thought to assist in the transfer of the ammonia molecule from PurQ to PurL.
  Evidence for the pathway: by sequence model

Sub-pathway: IMP from 5-formamido-1-(5-phospho-D-ribosyl)imidazole-4-carboxamide
Step 1 of 1: IMP cyclohydrolase, gene purO (OE_4329F), UniProt B0R7Q4, EC 3.5.4.10
  IMP + H2O = 5-formamido-1-(5-phospho-D-ribosyl)imidazole-4-carboxamide [RHEA:18445]
  Function: Catalyzes the cyclization of 5-formylamidoimidazole-4-carboxamide ribonucleotide to IMP.
  Evidence for the pathway: by sequence model
